Phenylalanine metabolism in Mus musculus
Subsystem of iMM1415, a genome-scale metabolic model of Mus musculus. It holds 9 reactions and 13 genes.

1. Phenylalanine transaminase (PHETA1), EC 2.6.1.57, 2.6.1.5, 2.6.1.9, 2.6.1.1
   2-Oxoglutarate + L-Phenylalanine ⇌ L-Glutamate + Phenylpyruvate  (cytosol)
   Genes: Got1

2. Phenylpyruvate:oxygen oxidoreductase (hydroxylating,decarboxylating) (PPOR), EC 1.13.11.27
   O2 + Phenylpyruvate → 2-Hydroxyphenylacetate + CO2  (cytosol)
   Genes: Hpd

3. L-Phenylalanine:2-oxoglutarate aminotransferase, mitochondria (PHETA1m), EC 2.6.1.57, 2.6.1.5, 2.6.1.9, 2.6.1.1
   2-Oxoglutarate + L-Phenylalanine ⇌ L-Glutamate + Phenylpyruvate  (mitochondria)
   Genes: Tat or Got2

4. L-Phenylalanine carboxy-lyase (PHYCBOXL), EC 4.1.1.53, 4.1.1.28
   H+ + L-Phenylalanine → CO2 + Phenethylamine  (cytosol)
   Genes: Ddc

5. Phenethylamine oxidase (PEAMNO), EC 1.4.3.4, 1.4.3.22, 1.4.3.21, 1.4.3.6
   H2O + O2 + Phenethylamine → Hydrogen peroxide + Ammonium + Phenylacetaldehyde  (cytosol)
   Genes: Aoc2 or Maoa or Aoc1 or Maob or Aoc2

6. Aldehyde dehydrogenase (phenylacetaldehyde, NAD) (ALDD19xr), EC 1.2.1.5, 1.2.1.39
   H2O + NAD+ + Phenylacetaldehyde → 2 H+ + NADH + Phenylacetic acid  (cytosol)
   Genes: 222 or Aldh3a1 or Aldh3b1 or Aldh1a3

7. Phenylacetate-CoA ligase (PACCOAL), EC 6.2.1.30
   ATP C10H12N5O13P3 + CoA + Phenylacetic acid → AMP C10H12N5O7P + Phenylacetyl-CoA + Diphosphate  (cytosol)

8. Phenylacetyl-CoA:L-glutamine alpha-N-phenylacetyltransferase (PHACCOAGLNAC), EC 2.3.1.14
   L-Glutamine + Phenylacetyl-CoA → CoA + Alpha-N-Phenylacetyl-L-glutamine  (cytosol)

9. Aldehyde dehydrogenase (phenylacetaldehyde, NADP) (ALDD19x_P), EC 1.2.1.19, 1.2.1.5
   H2O + NADP+ + Phenylacetaldehyde → 2 H+ + NADPH + Phenylacetic acid  (cytosol)
   Genes: 222 or Aldh3a1 or Aldh3b1 or Aldh1a3

Genes: 222, Aldh3a1, Aldh3b1, Aldh1a3, Aoc2, Maoa, Aoc1, Maob, Got1, Tat, Got2, Ddc, Hpd